EC 5.1.1.24: histidine racemase

Reaction catalysed:
- L-histidine = D-histidine
Comments:
- The enzyme, characterized from the bacterium Staphylococcus aureus, participates in the biosynthesis of the metallophore staphylopine, which is involved in the acquisition of nickel, copper, and cobalt.
Class: Isomerases (EC 5.-.-.-) > Racemases and epimerases (EC 5.1.-.-) > Acting on amino acids and derivatives (EC 5.1.1.-)
Rhea reactions: L-histidine = D-histidine (RHEA:59188)

Swiss-Prot proteins (3 in 3 organisms):
- Fusobacterium nucleatum subsp. nucleatum (strain ATCC 23726 / VPI 4351): hisR (D5RFM4)
- Fusobacterium nucleatum subsp. nucleatum (strain ATCC 25586 / DSM 15643 / BCRC 10681 / CIP 101130 / JCM 8532 / KCTC 2640 / LMG 13131 / VPI 4355): hisR (Q8RI81)
- Staphylococcus aureus (strain Mu50 / ATCC 700699): cntK (A0A0H3JU78)
